Dyclonine hydrochloride (USP)
KEGG drug D00735
Also called: Dyclone (TN); Dyclopro (TN)

Properties
  Formula: C18H27NO2. HCl
  Exact mass: 325.1809
  Mol weight: 325.87

Efficacy
  Anesthetic (topical)

Class
  Neuropsychiatric agent
  DG02030  Anesthetics
  DG01675  Local anesthetic

Classification
  Anatomical Therapeutic Chemical (ATC) classification > N NERVOUS SYSTEM > N01 ANESTHETICS > N01B ANESTHETICS, LOCAL > N01BX Other local anesthetics > N01BX02 Dyclonine
  Anatomical Therapeutic Chemical (ATC) classification > R RESPIRATORY SYSTEM > R02 THROAT PREPARATIONS > R02A THROAT PREPARATIONS > R02AD Anesthetics, local > R02AD04 Dyclonine
  Drug groups > Neuropsychiatric agent > DG02030  Anesthetics > DG01675  Local anesthetic > DG00809  Dyclonine
  Rx-to-OTC switch list in the USA [br08315.html]

Comment
  ATC code: N01BX02 R02AD04
  Chemical structure group: DG00809
  Product (DG00809): D00735<US>

Cross-references
  CAS: 536-43-6
  PubChem: 7847800
  ChEBI: 4725
  LigandBox: D00735
  J-GLOBAL: J545.521I
